UBTD2 (Homo sapiens): relations recorded in Comparative Toxicogenomics Database

UBTD2 is affected by 17beta-estradiol [PMID 22574217]; Lactic Acid [PMID 30851411]; all-trans-retinoic acid [PMID 33167477]; aristolochic acid A [PMID 33212167]; benzo[a]pyrene diol epoxide I [PMID 19150397, 20018196]; copper(II) sulfate [PMID 19549813]; crocidolite asbestos [PMID 24160326]; cyclosporin A [PMID 25562108]; formaldehyde [PMID 20655997]; lead(0) [PMID 28903495]; leflunomide [PMID 28988120]; methylarsonous acid [PMID 24625837]; paracetamol [PMID 21420995]; sodium arsenite [PMID 34032870]; valproic acid [PMID 25979313, 29154799].